5,6beta-Epoxy-5beta-cholestane (cpd03208) in ModelSEED biochemistry

formula C27H46O, charge 0, mass 386.0; SMILES CC(C)CCC[C@@H](C)[C@H]1CC[C@H]2[C@@H]3C[C@H]4O[C@]45CCCC[C@]5(C)[C@H]3CC[C@]12C; InChIKey OJFSRAVBTAGBIM-NBGJRJMZSA-N

KEGG C05417

Formed in:
- NADPH + O2 + H+ + 5-Cholestene => H2O + NADP + 5,6beta-Epoxy-5beta-cholestane (rxn03277, EC 1.14.13.-)
Consumed in:
- 5,6beta-Epoxy-5beta-cholestane <=> 5alpha-Cholestan-5,6beta-diol (rxn06787, EC 3.3.2.-)
- H2O + 5,6beta-Epoxy-5beta-cholestane <=> 5alpha-Cholestan-5alpha,6beta-diol (rxn11622, EC 3.3.2.-)